Pathway: Cell wall biogenesis
Organism: Bacillus mycoides (strain KBAB4) (Bacillus weihenstephanensis)

Class: Cell wall biogenesis

Member: Polyisoprenyl-teichoic acid--peptidoglycan teichoic acid transferase TagU, gene tagU (BcerKBAB4_5058), UniProt A9VRA8, EC 2.7.8.-
  Location: Cell membrane; Single-pass type II membrane protein
  Function: May catalyze the final step in cell wall teichoic acid biosynthesis, the transfer of the anionic cell wall polymers (APs) from their lipid-linked precursor to the cell wall peptidoglycan (PG).
  Evidence for the pathway: by sequence model
